aristolochic acid I (part 1 of 2)
Mus musculus, Comparative Toxicogenomics Database, MeSH C000228

Aristolochic acid I results in increased expression of protein:
- Rnf111, Smad2, Smad3, Tgfbr1, Uchl5 (PMID 26108275)
- Acta2, C3ar1, Casp3, Tgfb1 (PMID 31048001)
- C1qa, C3, Il10, Mmp9 (PMID 37084829)
- Cdh2, Snai1, Vim (PMID 32898628)
- Cdkn1a, H2ax, Trp53 (PMID 31602497)
- Col1a2, Fn1, Ido1 (PMID 39547317)
- Ctnnb1, Pcna, Wnt7b (PMID 39921188)
- Hmox1, Keap1 (PMID 24530882)
- Il6, Rela (PMID 33186629)
- Lrg1, Nox4 (PMID 34677723)
- Bax (PMID 26656393)
- Havcr1 (PMID 23019274)
- Nqo1 (PMID 27557898)
- Tnf (PMID 31009690)

Aristolochic acid I results in increased expression of mRNA:
- Rnf111, Smad2, Smad3, Tgfbr1, Uchl5 (PMID 26108275)
- Acta2, C3, C3ar1, Tgfb1 (PMID 31048001)
- Bcl2, Il6, Tnf (PMID 33186629)
- Col1a1, Fn1, Ido1 (PMID 39547317)
- Cxcl12, Il1b, Lrg1 (PMID 34677723)
- Csad, Idh2 (PMID 31009690)
- Cyp1a1, Nqo1 (PMID 25230394)
- Mmp9, Rela (PMID 37084829)

Aristolochic acid I results in decreased expression of mRNA:
- Cd36, Cpt2, Cs, G6pc1, Ldha, Pck1, Pfkl, Slc2a8, Ucp3 (PMID 31009690)
- Cdh1 (PMID 32898628)
- Nfe2l2 (PMID 24530882)
- Smad7 (PMID 26108275)

Aristolochic acid I results in decreased expression of protein:
- Acadl, Acox1, Acsl1, Cpt1a, Hadh (PMID 39098565)
- Bcl2 (PMID 26656393)
- Cdh1 (PMID 31048001)
- Cs (PMID 31009690)
- Smad7 (PMID 26108275)

Aristolochic acid I results in increased expression of protein modified form:
- Casp3, Casp9, Parp1 (PMID 26656393)

Aristolochic acid I results in decreased phosphorylation of protein:
- Mapk1, Mapk3 (PMID 26656393)

Aristolochic acid I results in increased phosphorylation of protein:
- Ptk2, Src (PMID 39426658)

Aristolochic acid I results in increased secretion of protein modified form:
- C3 (PMID 32898628)

Aristolochic acid I results in increased cleavage of protein:
- Casp3 (PMID 39547317)

Aristolochic acid I results in increased secretion of protein:
- Il6 (PMID 37084829)

Interactions in context:
- epacadostat inhibits the reaction [aristolochic acid I results in increased expression of ACTA2 mRNA] (PMID 39547317)
- epacadostat inhibits the reaction [aristolochic acid I results in increased expression of ACTA2 protein] (PMID 39547317)
- aristolochic acid I inhibits the reaction [Arachidonic Acid results in increased phosphorylation of AKT1 protein] (PMID 19344371)
- epacadostat inhibits the reaction [aristolochic acid I results in increased expression of BAX protein] (PMID 39547317)
- epacadostat inhibits the reaction [aristolochic acid I results in decreased expression of BCL2 protein] (PMID 39547317)
- aristolochic acid I results in increased expression of and results in increased secretion of C3 protein (PMID 37084829)
- aristolochic acid I results in increased expression of and affects the secretion of C3AR1 protein (PMID 31048001)
- epacadostat inhibits the reaction [aristolochic acid I results in increased cleavage of CASP3 protein] (PMID 39547317)
- aristolochic acid I inhibits the reaction [[Lipopolysaccharides co-treated with IFNG protein] results in decreased expression of CCN2 protein] (PMID 24412304)
- SB 290157 inhibits the reaction [aristolochic acid I results in decreased expression of CDH1 protein] (PMID 32898628)
- SB 290157 inhibits the reaction [aristolochic acid I results in increased expression of CDH2 protein] (PMID 32898628)
- epacadostat inhibits the reaction [aristolochic acid I results in increased expression of COL1A1 mRNA] (PMID 39547317)
- epacadostat inhibits the reaction [aristolochic acid I results in increased expression of COL1A2 protein] (PMID 39547317)
- [[alpha-naphthoflavone results in decreased activity of CYP1A2 protein] co-treated with [alpha-naphthoflavone results in decreased activity of CYP1A1 protein]] inhibits the reaction [aristolochic acid I results in increased abundance of [7-(deoxyadenosin-N(6)-yl)aristolactam I co-treated with 7-(deoxyguanosin-N(2)-yl)aristolactam I co-treated with 7-(deoxyadenosin-N(6)--yl)aristolactam II]] (PMID 21932800)
- CYP1A1 protein affects the reaction [[Thioctic Acid results in decreased activity of POR protein] inhibits the reaction [aristolochic acid I results in increased abundance of [7-(deoxyadenosin-N(6)-yl)aristolactam I co-treated with 7-(deoxyguanosin-N(2)-yl)aristolactam I co-treated with 7-(deoxyadenosin-N(6)--yl)aristolactam II]]] (PMID 21932800)
- [CYP1A1 protein co-treated with CYP1A2 protein] affects the reaction [[Thioctic Acid results in decreased activity of POR protein] inhibits the reaction [aristolochic acid I results in increased abundance of [7-(deoxyadenosin-N(6)-yl)aristolactam I co-treated with 7-(deoxyguanosin-N(2)-yl)aristolactam I co-treated with 7-(deoxyadenosin-N(6)--yl)aristolactam II]]] (PMID 21932800)
- CYP1A1 protein promotes the reaction [aristolochic acid I results in increased abundance of [7-(deoxyadenosin-N(6)-yl)aristolactam I co-treated with 7-(deoxyguanosin-N(2)-yl)aristolactam I co-treated with 7-(deoxyadenosin-N(6)--yl)aristolactam II]] (PMID 21932800)
- [CYP1A1 protein results in increased oxidation of aristolochic acid I] which results in increased abundance of aristolochic acid I metabolite (PMID 21932800)
- CYP1A1 protein results in increased reduction of and results in increased oxidation of and affects the activity of aristolochic acid I (PMID 21932800)
- [ellipticine results in decreased activity of CYP1A1 protein] inhibits the reaction [aristolochic acid I results in increased abundance of [7-(deoxyadenosin-N(6)-yl)aristolactam I co-treated with 7-(deoxyguanosin-N(2)-yl)aristolactam I co-treated with 7-(deoxyadenosin-N(6)--yl)aristolactam II]] (PMID 21932800)
- CYP1A2 protein promotes the reaction [aristolochic acid I results in increased abundance of [7-(deoxyadenosin-N(6)-yl)aristolactam I co-treated with 7-(deoxyguanosin-N(2)-yl)aristolactam I co-treated with 7-(deoxyadenosin-N(6)--yl)aristolactam II]] (PMID 21932800)
- [CYP1A2 protein results in increased oxidation of aristolochic acid I] which results in increased abundance of aristolochic acid I metabolite (PMID 21932800)
- CYP1A2 protein results in increased reduction of and results in increased oxidation of and affects the activity of aristolochic acid I (PMID 21932800)
- [furafylline results in decreased activity of CYP1A2 protein] inhibits the reaction [aristolochic acid I results in increased abundance of [7-(deoxyadenosin-N(6)-yl)aristolactam I co-treated with 7-(deoxyguanosin-N(2)-yl)aristolactam I co-treated with 7-(deoxyadenosin-N(6)--yl)aristolactam II]] (PMID 21932800)
- epacadostat inhibits the reaction [aristolochic acid I results in increased expression of FN1 mRNA] (PMID 39547317)
- epacadostat inhibits the reaction [aristolochic acid I results in increased expression of FN1 protein] (PMID 39547317)
- TRP53 protein affects the reaction [aristolochic acid I results in increased expression of H2AX protein] (PMID 31602497)
- [bardoxolone methyl co-treated with aristolochic acid I] results in increased expression of HMOX1 mRNA (PMID 24530882)
- bardoxolone methyl promotes the reaction [aristolochic acid I results in increased expression of HMOX1 protein] (PMID 24530882)
- epacadostat inhibits the reaction [aristolochic acid I results in increased expression of IDO1 protein] (PMID 39547317)
- aristolochic acid I inhibits the reaction [[Lipopolysaccharides co-treated with IFNG protein] affects the localization of NOS2 protein modified form] (PMID 24412304)
- aristolochic acid I inhibits the reaction [[Lipopolysaccharides co-treated with IFNG protein] affects the localization of RELA protein] (PMID 24412304)
- aristolochic acid I inhibits the reaction [[Lipopolysaccharides co-treated with IFNG protein] results in increased abundance of Nitric Oxide] (PMID 24412304)
- aristolochic acid I inhibits the reaction [[Lipopolysaccharides co-treated with IFNG protein] results in increased abundance of Nitrites] (PMID 24412304)
- aristolochic acid I inhibits the reaction [[Lipopolysaccharides co-treated with IFNG protein] results in increased expression of IRF1 mRNA] (PMID 24412304)
- aristolochic acid I inhibits the reaction [[Lipopolysaccharides co-treated with IFNG protein] results in increased expression of IRF1 protein] (PMID 24412304)
- aristolochic acid I inhibits the reaction [[Lipopolysaccharides co-treated with IFNG protein] results in increased expression of NOS2 mRNA] (PMID 24412304)
- aristolochic acid I inhibits the reaction [[Lipopolysaccharides co-treated with IFNG protein] results in increased expression of NOS2 protein] (PMID 24412304)
- aristolochic acid I inhibits the reaction [[Lipopolysaccharides co-treated with IFNG protein] results in increased phosphorylation of NFKBIA protein] (PMID 24412304)
- 4-methyl-N1-(3-phenylpropyl)benzene-1,2-diamine inhibits the reaction [aristolochic acid I results in increased secretion of IL6 protein] (PMID 37084829)
- SB 290157 inhibits the reaction [aristolochic acid I results in increased secretion of IL6 protein] (PMID 37084829)
- bardoxolone methyl inhibits the reaction [aristolochic acid I results in increased expression of KEAP1 protein] (PMID 24530882)
- 4-methyl-N1-(3-phenylpropyl)benzene-1,2-diamine inhibits the reaction [aristolochic acid I results in increased expression of MMP9 mRNA] (PMID 37084829)
- 4-methyl-N1-(3-phenylpropyl)benzene-1,2-diamine inhibits the reaction [aristolochic acid I results in increased expression of MMP9 protein] (PMID 37084829)
- SB 290157 inhibits the reaction [aristolochic acid I results in increased expression of MMP9 mRNA] (PMID 37084829)
- SB 290157 inhibits the reaction [aristolochic acid I results in increased expression of MMP9 protein] (PMID 37084829)
- aristolochic acid I results in decreased expression of and affects the localization of NFE2L2 protein (PMID 24530882)
- bardoxolone methyl inhibits the reaction [aristolochic acid I results in decreased expression of and affects the localization of NFE2L2 protein] (PMID 24530882)
- bardoxolone methyl inhibits the reaction [aristolochic acid I results in decreased expression of NFE2L2 mRNA] (PMID 24530882)
- aristolochic acid I inhibits the reaction [Lipopolysaccharides results in increased phosphorylation of NFKBIA protein] (PMID 21291967)
- aristolochic acid I inhibits the reaction [Lipopolysaccharides results in increased expression of NOS2 mRNA] (PMID 21291967)
- aristolochic acid I inhibits the reaction [Lipopolysaccharides results in increased expression of NOS2 protein] (PMID 21291967)
- [bardoxolone methyl co-treated with aristolochic acid I] results in increased expression of NQO1 mRNA (PMID 24530882)
- [bardoxolone methyl co-treated with aristolochic acid I] results in increased expression of NQO1 protein (PMID 24530882)
- [Dicumarol results in decreased activity of NQO1 protein] which results in increased abundance of aristolochic acid I (PMID 21613233)
- [Dicumarol results in decreased activity of NQO1 protein] which results in increased abundance of aristolochic acid I metabolite (PMID 21613233)
- [Phenindione results in decreased activity of NQO1 protein] which results in increased abundance of aristolochic acid I (PMID 21613233)
- [Phenindione results in decreased activity of NQO1 protein] which results in increased abundance of aristolochic acid I metabolite (PMID 21613233)
- TRP53 protein affects the reaction [aristolochic acid I results in increased expression of NQO1 protein] (PMID 31602497)
- POR protein affects the abundance of and affects the metabolism of aristolochic acid I (PMID 21362632)
- POR protein affects the abundance of aristolochic acid I metabolite (PMID 21362632)
- [Thioctic Acid results in decreased activity of POR protein] inhibits the reaction [aristolochic acid I results in increased abundance of [7-(deoxyadenosin-N(6)-yl)aristolactam I co-treated with 7-(deoxyguanosin-N(2)-yl)aristolactam I co-treated with 7-(deoxyadenosin-N(6)--yl)aristolactam II]] (PMID 21932800)
- AG 1879 inhibits the reaction [aristolochic acid I results in increased phosphorylation of PTK2 protein] (PMID 39426658)
- MitoTEMPO inhibits the reaction [aristolochic acid I results in increased phosphorylation of PTK2 protein] (PMID 39426658)
- SB 290157 inhibits the reaction [aristolochic acid I results in increased expression of RELA mRNA] (PMID 37084829)
- SB 290157 inhibits the reaction [aristolochic acid I results in increased expression of RELA protein] (PMID 37084829)
- AG 1879 inhibits the reaction [aristolochic acid I results in increased phosphorylation of SRC protein] (PMID 39426658)
- MitoTEMPO inhibits the reaction [aristolochic acid I results in increased phosphorylation of SRC protein] (PMID 39426658)
- aristolochic acid I inhibits the reaction [Lipopolysaccharides results in increased expression of TNF mRNA] (PMID 21291967)
- TRP53 protein affects the susceptibility to aristolochic acid I (PMID 31602497)
- SB 290157 inhibits the reaction [aristolochic acid I results in increased expression of VIM protein] (PMID 32898628)

Effects on cell and tissue processes:
- [aristolochic acid I results in increased positive regulation of phosphatase activity] which results in increased acid phosphatase activity, in Testis (PMID 31009690)
- aristolochic acid I results in decreased activation of protein kinase B activity, in Sertoli Cells, Cell Line (PMID 26656393)
- aristolochic acid I results in decreased activation of protein kinase B activity, in Testis (PMID 26656393)
- aristolochic acid I affects amide metabolic process, in Serum (PMID 39098565)
- [aristolochic acid I affects amide metabolic process] which affects the abundance of carboxytolbutamide, in Serum (PMID 39098565)
- aristolochic acid I affects amino acid metabolic process, in Serum (PMID 39098565)
- [aristolochic acid I affects amino acid metabolic process] which results in decreased abundance of aceglutamide, in Serum (PMID 39098565)
- [aristolochic acid I affects amino acid metabolic process] which results in decreased abundance of lysyllysine, in Serum (PMID 39098565)
- [aristolochic acid I affects amino acid metabolic process] which results in increased abundance of 4-hydroxyphenylglycine, in Serum (PMID 39098565)
- [aristolochic acid I affects amino acid metabolic process] which results in increased abundance of Glycine, in Serum (PMID 39098565)
- [aristolochic acid I affects amino acid metabolic process] which results in increased abundance of prolyl-serine, in Serum (PMID 39098565)
- [aristolochic acid I affects amino acid metabolic process] which results in increased abundance of valyllysine, in Serum (PMID 39098565)
- aristolochic acid I results in increased apoptotic process, in Kidney Tubules, Proximal, Cell Line (PMID 39547317)
- epacadostat inhibits the reaction [aristolochic acid I results in increased apoptotic process], in Kidney Tubules, Proximal, Cell Line (PMID 39547317)
- aristolochic acid I affects ATP metabolic process, in Liver, Cell Line, Tumor, Intracellular Space (PMID 39426658)
- [aristolochic acid I affects ATP metabolic process] which results in increased abundance of Adenosine Triphosphate, in Liver, Cell Line, Tumor, Intracellular Space (PMID 39426658)
- Ru265 inhibits the reaction [[aristolochic acid I affects ATP metabolic process] which results in increased abundance of Adenosine Triphosphate], in Liver, Cell Line, Tumor, Intracellular Space (PMID 39426658)
- aristolochic acid I affects carbohydrate metabolic process, in Serum (PMID 39098565)
- [aristolochic acid I affects carbohydrate metabolic process] which affects the abundance of Topiramate, in Serum (PMID 39098565)
- [aristolochic acid I affects carbohydrate metabolic process] which results in increased abundance of 6-deoxyglucose, in Serum (PMID 39098565)
- aristolochic acid I affects carboxylic acid metabolic process, in Serum (PMID 39098565)
- [aristolochic acid I affects carboxylic acid metabolic process] which results in increased abundance of 2,4-diaminobutyric acid, in Serum (PMID 39098565)
- [aristolochic acid I affects carboxylic acid metabolic process] which results in increased abundance of camostat, in Serum (PMID 39098565)
- [aristolochic acid I affects carboxylic acid metabolic process] which results in increased abundance of diethyl phthalate, in Serum (PMID 39098565)
- [aristolochic acid I affects carboxylic acid metabolic process] which results in increased abundance of methyl salicylate, in Serum (PMID 39098565)
- [aristolochic acid I results in increased positive regulation of transferase activity] which results in increased carnitine O-palmitoyltransferase activity, in Testis (PMID 31009690)
- AG 1879 inhibits the reaction [aristolochic acid I results in increased cell chemotaxis], in Liver, Cell Line, Tumor (PMID 39426658)
- aristolochic acid I results in increased cell chemotaxis, in Liver, Cell Line, Tumor (PMID 39426658)
- MitoTEMPO inhibits the reaction [aristolochic acid I results in increased cell chemotaxis], in Liver, Cell Line, Tumor (PMID 39426658)
- aristolochic acid I promotes the reaction [[Lipopolysaccharides co-treated with IFNG protein] results in decreased cell population proliferation], in Kidney, Mesangial Cells, Cell Line (PMID 24412304)
- aristolochic acid I results in decreased cell population proliferation, in Kidney, Mesangial Cells, Cell Line (PMID 24412304)
- aristolochic acid I results in decreased cell population proliferation, in Embryonic Stem Cells, Cells, Cultured (PMID 25230394)
- aristolochic acid I results in decreased cell population proliferation, in Embryonic Structures, Fibroblasts, Cells, Cultured (PMID 25230394)
- aristolochic acid I results in decreased cellular metabolic process, in RAW 264.7 Cells (PMID 37084829)
- aristolochic acid I results in decreased cellular metabolic process, in Kidney Tubules, Proximal, Cell Line (PMID 39547317)
- epacadostat inhibits the reaction [aristolochic acid I results in decreased cellular metabolic process], in Kidney Tubules, Proximal, Cell Line (PMID 39547317)
- aristolochic acid I results in increased cellular response to DNA damage stimulus, in Urinary Bladder (PMID 31602497)
- aristolochic acid I results in increased cellular response to DNA damage stimulus, in Embryo, Mammalian, Fibroblasts (PMID 31602497)
- aristolochic acid I results in increased cellular response to DNA damage stimulus, in Kidney (PMID 31602497)
- aristolochic acid I results in increased cellular response to DNA damage stimulus, in Liver (PMID 31602497)
- [aristolochic acid I results in increased cellular response to DNA damage stimulus] which results in increased abundance of 7-(deoxyadenosin-N(6)-yl)aristolactam I, in Kidney (PMID 31602497)
- [aristolochic acid I results in increased cellular response to DNA damage stimulus] which results in increased abundance of 7-(deoxyadenosin-N(6)-yl)aristolactam I, in Liver (PMID 31602497)
- [aristolochic acid I results in increased cellular response to DNA damage stimulus] which results in increased abundance of 7-(deoxyadenosin-N(6)-yl)aristolactam I, in Urinary Bladder (PMID 31602497)
- [aristolochic acid I results in increased cellular response to DNA damage stimulus] which results in increased abundance of 7-(deoxyadenosin-N(6)-yl)aristolactam I, in Embryo, Mammalian, Fibroblasts (PMID 31602497)
- [aristolochic acid I results in increased cellular response to DNA damage stimulus] which results in increased abundance of 7-(deoxyadenosin-N(6)--yl)aristolactam II, in Kidney (PMID 31602497)
- [aristolochic acid I results in increased cellular response to DNA damage stimulus] which results in increased abundance of 7-(deoxyadenosin-N(6)--yl)aristolactam II, in Liver (PMID 31602497)
- [aristolochic acid I results in increased cellular response to DNA damage stimulus] which results in increased abundance of 7-(deoxyadenosin-N(6)--yl)aristolactam II, in Urinary Bladder (PMID 31602497)
- [aristolochic acid I results in increased cellular response to DNA damage stimulus] which results in increased abundance of 7-(deoxyguanosin-N(2)-yl)aristolactam I, in Kidney (PMID 31602497)
- [aristolochic acid I results in increased cellular response to DNA damage stimulus] which results in increased abundance of 7-(deoxyguanosin-N(2)-yl)aristolactam I, in Liver (PMID 31602497)
- [aristolochic acid I results in increased cellular response to DNA damage stimulus] which results in increased abundance of 7-(deoxyguanosin-N(2)-yl)aristolactam I, in Urinary Bladder (PMID 31602497)
- [aristolochic acid I results in increased cellular response to DNA damage stimulus] which results in increased abundance of 7-(deoxyguanosin-N(2)-yl)aristolactam I, in Embryo, Mammalian, Fibroblasts (PMID 31602497)
- TRP53 protein affects the reaction [aristolochic acid I results in increased cellular response to DNA damage stimulus], in Embryo, Mammalian, Fibroblasts (PMID 31602497)
- TRP53 protein affects the reaction [[aristolochic acid I results in increased cellular response to DNA damage stimulus] which results in increased abundance of 7-(deoxyadenosin-N(6)-yl)aristolactam I], in Embryo, Mammalian, Fibroblasts (PMID 31602497)
- TRP53 protein affects the reaction [[aristolochic acid I results in increased cellular response to DNA damage stimulus] which results in increased abundance of 7-(deoxyguanosin-N(2)-yl)aristolactam I], in Embryo, Mammalian, Fibroblasts (PMID 31602497)
- aristolochic acid I results in decreased cholesterol homeostasis, in Blood (PMID 31009690)
- [aristolochic acid I results in decreased cholesterol homeostasis] which results in increased abundance of Cholesterol, in Blood (PMID 31009690)
- aristolochic acid I results in increased collagen fibril organization, in Kidney (PMID 39547317)
